Organism: Homo sapiens

Regulation collected from pathway and interaction resources:
1. BIRC6+RPS27A complex activates [this gene product] [SIGNOR; PMID 34199813]
2. BIRC6+UBA52 complex activates [this gene product] [SIGNOR; PMID 34199813]
3. BIRC6+UBB complex activates [this gene product] [SIGNOR; PMID 34199813]
4. BIRC6+UBC complex activates [this gene product] [SIGNOR; PMID 34199813]
5. RPS27A+UBE2A complex activates [this gene product] [SIGNOR; PMID 34199813]
6. RPS27A+UBE2B complex activates [this gene product] [SIGNOR; PMID 34199813]
7. RPS27A+UBE2C complex activates [this gene product] [SIGNOR; PMID 34199813]
8. RPS27A+UBE2D1 complex activates [this gene product] [SIGNOR; PMID 34199813]
9. RPS27A+UBE2D2 complex activates [this gene product] [SIGNOR; PMID 34199813]
10. RPS27A+UBE2D3 complex activates [this gene product] [SIGNOR; PMID 34199813]
11. RPS27A+UBE2D4 complex activates [this gene product] [SIGNOR; PMID 34199813]
12. RPS27A+UBE2E1 complex activates [this gene product] [SIGNOR; PMID 34199813]
13. RPS27A+UBE2E2 complex activates [this gene product] [SIGNOR; PMID 34199813]
14. RPS27A+UBE2E3 complex activates [this gene product] [SIGNOR; PMID 34199813]
15. RPS27A+UBE2G1 complex activates [this gene product] [SIGNOR; PMID 34199813]
16. RPS27A+UBE2G2 complex activates [this gene product] [SIGNOR; PMID 34199813]
17. RPS27A+UBE2H complex activates [this gene product] [SIGNOR; PMID 34199813]
18. RPS27A+UBE2I complex activates [this gene product] [SIGNOR; PMID 34199813]
19. RPS27A+UBE2J1 complex activates [this gene product] [SIGNOR; PMID 34199813]
20. RPS27A+UBE2J2 complex activates [this gene product] [SIGNOR; PMID 34199813]
21. RPS27A+UBE2K complex activates [this gene product] [SIGNOR; PMID 34199813]
22. RPS27A+UBE2L3 complex activates [this gene product] [SIGNOR; PMID 34199813]
23. RPS27A+UBE2L5 complex activates [this gene product] [SIGNOR; PMID 34199813]
24. RPS27A+UBE2L6 complex activates [this gene product] [SIGNOR; PMID 34199813]
25. RPS27A+UBE2M complex activates [this gene product] [SIGNOR; PMID 34199813]
26. RPS27A+UBE2N complex activates [this gene product] [SIGNOR; PMID 34199813]
27. RPS27A+UBE2NL complex activates [this gene product] [SIGNOR; PMID 34199813]
28. RPS27A+UBE2Q1 complex activates [this gene product] [SIGNOR; PMID 34199813]
29. RPS27A+UBE2Q2 complex activates [this gene product] [SIGNOR; PMID 34199813]
30. RPS27A+UBE2R2 complex activates [this gene product] [SIGNOR; PMID 34199813]
31. RPS27A+UBE2S complex activates [this gene product] [SIGNOR; PMID 34199813]
32. RPS27A+UBE2T complex activates [this gene product] [SIGNOR; PMID 34199813]
33. RPS27A+UBE2U complex activates [this gene product] [SIGNOR; PMID 34199813]
34. RPS27A+UBE2V1 complex activates [this gene product] [SIGNOR; PMID 34199813]
35. RPS27A+UBE2V2 complex activates [this gene product] [SIGNOR; PMID 34199813]
36. RPS27A+UBE2W complex activates [this gene product] [SIGNOR; PMID 34199813]
37. RPS27A+UBE2Z complex activates [this gene product] [SIGNOR; PMID 34199813]
38. UBA52+UBE2A complex activates [this gene product] [SIGNOR; PMID 34199813]
39. UBA52+UBE2B complex activates [this gene product] [SIGNOR; PMID 34199813]
40. UBA52+UBE2C complex activates [this gene product] [SIGNOR; PMID 34199813]
41. UBA52+UBE2D1 complex activates [this gene product] [SIGNOR; PMID 34199813]
42. UBA52+UBE2D2 complex activates [this gene product] [SIGNOR; PMID 34199813]
43. UBA52+UBE2D3 complex activates [this gene product] [SIGNOR; PMID 34199813]
44. UBA52+UBE2D4 complex activates [this gene product] [SIGNOR; PMID 34199813]
45. UBA52+UBE2E1 complex activates [this gene product] [SIGNOR; PMID 34199813]
46. UBA52+UBE2E2 complex activates [this gene product] [SIGNOR; PMID 34199813]
47. UBA52+UBE2E3 complex activates [this gene product] [SIGNOR; PMID 34199813]
48. UBA52+UBE2G1 complex activates [this gene product] [SIGNOR; PMID 34199813]
49. UBA52+UBE2G2 complex activates [this gene product] [SIGNOR; PMID 34199813]
50. UBA52+UBE2H complex activates [this gene product] [SIGNOR; PMID 34199813]
51. UBA52+UBE2I complex activates [this gene product] [SIGNOR; PMID 34199813]
52. UBA52+UBE2J1 complex activates [this gene product] [SIGNOR; PMID 34199813]
53. UBA52+UBE2J2 complex activates [this gene product] [SIGNOR; PMID 34199813]
54. UBA52+UBE2K complex activates [this gene product] [SIGNOR; PMID 34199813]
55. UBA52+UBE2L3 complex activates [this gene product] [SIGNOR; PMID 34199813]
56. UBA52+UBE2L5 complex activates [this gene product] [SIGNOR; PMID 34199813]
57. UBA52+UBE2L6 complex activates [this gene product] [SIGNOR; PMID 34199813]
58. UBA52+UBE2M complex activates [this gene product] [SIGNOR; PMID 34199813]
59. UBA52+UBE2N complex activates [this gene product] [SIGNOR; PMID 34199813]
60. UBA52+UBE2NL complex activates [this gene product] [SIGNOR; PMID 34199813]
61. UBA52+UBE2Q1 complex activates [this gene product] [SIGNOR; PMID 34199813]
62. UBA52+UBE2Q2 complex activates [this gene product] [SIGNOR; PMID 34199813]
63. UBA52+UBE2R2 complex activates [this gene product] [SIGNOR; PMID 34199813]
64. UBA52+UBE2S complex activates [this gene product] [SIGNOR; PMID 34199813]
65. UBA52+UBE2T complex activates [this gene product] [SIGNOR; PMID 34199813]
66. UBA52+UBE2U complex activates [this gene product] [SIGNOR; PMID 34199813]
67. UBA52+UBE2V1 complex activates [this gene product] [SIGNOR; PMID 34199813]
68. UBA52+UBE2V2 complex activates [this gene product] [SIGNOR; PMID 34199813]
69. UBA52+UBE2W complex activates [this gene product] [SIGNOR; PMID 34199813]
70. UBA52+UBE2Z complex activates [this gene product] [SIGNOR; PMID 34199813]
71. UBB+UBE2A complex activates [this gene product] [SIGNOR; PMID 34199813]
72. UBB+UBE2B complex activates [this gene product] [SIGNOR; PMID 34199813]
73. UBB+UBE2C complex activates [this gene product] [SIGNOR; PMID 34199813]
74. UBB+UBE2D1 complex activates [this gene product] [SIGNOR; PMID 34199813]
75. UBB+UBE2D2 complex activates [this gene product] [SIGNOR; PMID 34199813]
76. UBB+UBE2D3 complex activates [this gene product] [SIGNOR; PMID 34199813]
77. UBB+UBE2D4 complex activates [this gene product] [SIGNOR; PMID 34199813]
78. UBB+UBE2E1 complex activates [this gene product] [SIGNOR; PMID 34199813]
79. UBB+UBE2E2 complex activates [this gene product] [SIGNOR; PMID 34199813]
80. UBB+UBE2E3 complex activates [this gene product] [SIGNOR; PMID 34199813]
81. UBB+UBE2G1 complex activates [this gene product] [SIGNOR; PMID 34199813]
82. UBB+UBE2G2 complex activates [this gene product] [SIGNOR; PMID 34199813]
83. UBB+UBE2H complex activates [this gene product] [SIGNOR; PMID 34199813]
84. UBB+UBE2I complex activates [this gene product] [SIGNOR; PMID 34199813]
85. UBB+UBE2J1 complex activates [this gene product] [SIGNOR; PMID 34199813]
86. UBB+UBE2J2 complex activates [this gene product] [SIGNOR; PMID 34199813]
87. UBB+UBE2K complex activates [this gene product] [SIGNOR; PMID 34199813]
88. UBB+UBE2L3 complex activates [this gene product] [SIGNOR; PMID 34199813]
89. UBB+UBE2L5 complex activates [this gene product] [SIGNOR; PMID 34199813]
90. UBB+UBE2L6 complex activates [this gene product] [SIGNOR; PMID 34199813]
91. UBB+UBE2M complex activates [this gene product] [SIGNOR; PMID 34199813]
92. UBB+UBE2N complex activates [this gene product] [SIGNOR; PMID 34199813]
93. UBB+UBE2NL complex activates [this gene product] [SIGNOR; PMID 34199813]
94. UBB+UBE2Q1 complex activates [this gene product] [SIGNOR; PMID 34199813]
95. UBB+UBE2Q2 complex activates [this gene product] [SIGNOR; PMID 34199813]
96. UBB+UBE2R2 complex activates [this gene product] [SIGNOR; PMID 34199813]
97. UBB+UBE2S complex activates [this gene product] [SIGNOR; PMID 34199813]
98. UBB+UBE2T complex activates [this gene product] [SIGNOR; PMID 34199813]
99. UBB+UBE2U complex activates [this gene product] [SIGNOR; PMID 34199813]
100. UBB+UBE2V1 complex activates [this gene product] [SIGNOR; PMID 34199813]
101. UBB+UBE2V2 complex activates [this gene product] [SIGNOR; PMID 34199813]
102. UBB+UBE2W complex activates [this gene product] [SIGNOR; PMID 34199813]
103. UBB+UBE2Z complex activates [this gene product] [SIGNOR; PMID 34199813]
104. UBC+UBE2A complex activates [this gene product] [SIGNOR; PMID 34199813]
105. UBC+UBE2B complex activates [this gene product] [SIGNOR; PMID 34199813]
106. UBC+UBE2C complex activates [this gene product] [SIGNOR; PMID 34199813]
107. UBC+UBE2D1 complex activates [this gene product] [SIGNOR; PMID 34199813]
108. UBC+UBE2D2 complex activates [this gene product] [SIGNOR; PMID 34199813]
109. UBC+UBE2D3 complex activates [this gene product] [SIGNOR; PMID 34199813]
110. UBC+UBE2D4 complex activates [this gene product] [SIGNOR; PMID 34199813]
111. UBC+UBE2E1 complex activates [this gene product] [SIGNOR; PMID 34199813]
112. UBC+UBE2E2 complex activates [this gene product] [SIGNOR; PMID 34199813]
113. UBC+UBE2E3 complex activates [this gene product] [SIGNOR; PMID 34199813]
114. UBC+UBE2G1 complex activates [this gene product] [SIGNOR; PMID 34199813]
115. UBC+UBE2G2 complex activates [this gene product] [SIGNOR; PMID 34199813]
116. UBC+UBE2H complex activates [this gene product] [SIGNOR; PMID 34199813]
117. UBC+UBE2I complex activates [this gene product] [SIGNOR; PMID 34199813]
118. UBC+UBE2J1 complex activates [this gene product] [SIGNOR; PMID 34199813]
119. UBC+UBE2J2 complex activates [this gene product] [SIGNOR; PMID 34199813]
120. UBC+UBE2K complex activates [this gene product] [SIGNOR; PMID 34199813]
121. UBC+UBE2L3 complex activates [this gene product] [SIGNOR; PMID 34199813]
122. UBC+UBE2L5 complex activates [this gene product] [SIGNOR; PMID 34199813]
123. UBC+UBE2L6 complex activates [this gene product] [SIGNOR; PMID 34199813]
124. UBC+UBE2M complex activates [this gene product] [SIGNOR; PMID 34199813]
125. UBC+UBE2N complex activates [this gene product] [SIGNOR; PMID 34199813]
126. UBC+UBE2NL complex activates [this gene product] [SIGNOR; PMID 34199813]
127. UBC+UBE2Q1 complex activates [this gene product] [SIGNOR; PMID 34199813]
128. UBC+UBE2Q2 complex activates [this gene product] [SIGNOR; PMID 34199813]
129. UBC+UBE2R2 complex activates [this gene product] [SIGNOR; PMID 34199813]
130. UBC+UBE2S complex activates [this gene product] [SIGNOR; PMID 34199813]
131. UBC+UBE2T complex activates [this gene product] [SIGNOR; PMID 34199813]
132. UBC+UBE2U complex activates [this gene product] [SIGNOR; PMID 34199813]
133. UBC+UBE2V1 complex activates [this gene product] [SIGNOR; PMID 34199813]
134. UBC+UBE2V2 complex activates [this gene product] [SIGNOR; PMID 34199813]
135. UBC+UBE2W complex activates [this gene product] [SIGNOR; PMID 34199813]
136. UBC+UBE2Z complex activates [this gene product] [SIGNOR; PMID 34199813]
137. Binding partners, no direction known: AARSD1 [HINT, HuRI; PMID 33961781]; GABARAPL2 [HINT, HuRI; PMID 20562859]

Intercellular roles and location: intracellular

Target: TRIM45
Identifier: Q9H8W5
Protein name: E3 ubiquitin-protein ligase TRIM45